Relations of Homo sapiens CEP19 in Comparative Toxicogenomics Database, through Pathway Commons
Pathway Commons computed the links between genes from records about chemicals. Many just mean that two genes share a chemical or a treatment in the cited papers.

CEP19 has its expression controlled by INS [PMID 28628672]; NOG [PMID 27188386].
CEP19 is affected by 2,3,7,8-tetrachlorodibenzodioxine [PMID 20106945, 21632981]; 3-isobutyl-1-methyl-7H-xanthine [PMID 28628672]; 4,4'-sulfonyldiphenol [PMID 28628672]; aflatoxin B1 [PMID 22100608]; aristolochic acid A [PMID 33212167]; benzo[a]pyrene [PMID 22316170, 32234424]; bisphenol A [PMID 28628672]; butan-1-ol [PMID 29432896]; cisplatin [PMID 27594783]; crocidolite asbestos [PMID 29523930]; cyclosporin A [PMID 20106945]; dexamethasone [PMID 28628672]; dorsomorphin [PMID 27188386]; ethyl methanesulfonate [PMID 23649840]; formaldehyde [PMID 23649840]; indometacin [PMID 28628672]; ketoconazole [PMID 36621641]; methyl methanesulfonate [PMID 23649840]; methylmercury chloride [PMID 28001369]; p-chloromercuribenzoic acid [PMID 27188386]; paracetamol [PMID 29067470]; sunitinib [PMID 31533062]; temozolomide [PMID 31758290]; trichostatin A [PMID 28542535]; valproic acid [PMID 23179753, 25979313, 27188386, 28001369, 29154799].